Fish Oils
Bos taurus, Comparative Toxicogenomics Database, MeSH D005395

Fish Oils results in decreased expression of mRNA:
- ASCL1, SREBF1 (PMID 22464816)

Fish Oils results in increased expression of mRNA:
- DGAT1 (PMID 20494149)

Fish Oils results in decreased expression of protein:
- INS (PMID 22464816)
